Left side:
- (3-chloro-2,4,6-trihydroxyphenyl)hexan-1-one [(3-chloro-2,4,6-trihydroxyphenyl)hexan-1-one(1−)]: CHEBI:152555; formula C12H14ClO4, charge -1; SMILES CCCCCC(=O)c1c(O)cc([O-])c(Cl)c1O
- FADH2 [FADH2(2−)]: CHEBI:58307; formula C27H33N9O15P2, charge -2; SMILES Cc1cc2c(cc1C)N(C[C@H](O)[C@H](O)[C@H](O)COP(=O)([O-])OP(=O)([O-])OC[C@H]1O[C@@H](n3cnc4c(N)ncnc43)[C@H](O)[C@@H]1O)c1[nH]c(=O)[nH]c(=O)c1N2
- chloride: CHEBI:17996; formula Cl, charge -1; SMILES [Cl-]
- O2 [dioxygen]: CHEBI:15379; formula O2, charge 0; SMILES O=O
Right side:
- (3,5-dichloro-2,4,6-trihydroxyphenyl)hexan-1-one [(3,5-dichloro-2,4,6-trihydroxyphenyl)hexan-1-one(1−)]: CHEBI:90398; formula C12H13Cl2O4, charge -1; SMILES CCCCCC(=O)c1c(O)c(Cl)c([O-])c(Cl)c1O
- FAD [FAD(3−)]: CHEBI:57692; formula C27H30N9O15P2, charge -3; SMILES Cc1cc2nc3c(=O)[n-]c(=O)nc-3n(C[C@H](O)[C@H](O)[C@H](O)COP(=O)([O-])OP(=O)([O-])OC[C@H]3O[C@@H](n4cnc5c(N)ncnc54)[C@H](O)[C@@H]3O)c2cc1C
- 2 x H2O [water]: CHEBI:15377; formula H2O, charge 0; SMILES O
Reaction SMILES (left to right): CCCCCC(=O)C1=C(O)C(Cl)=C([O-])C=C1O.CC1=CC2=C(C=C1C)N(C[C@H](O)[C@H](O)[C@H](O)COP(=O)([O-])OP(=O)([O-])OC[C@H]1O[C@@H](N3C=NC4=C3N=CN=C4N)[C@H](O)[C@@H]1O)C1=C(N2)C(=O)NC(=O)N1.[Cl-].O=O>>CCCCCC(=O)C1=C(O)C(Cl)=C([O-])C(Cl)=C1O.CC1=CC2=C(C=C1C)N(C[C@H](O)[C@H](O)[C@H](O)COP(=O)([O-])OP(=O)([O-])OC[C@H]1O[C@@H](N3C=NC4=C3N=CN=C4N)[C@H](O)[C@@H]1O)C1=NC(=O)[N-]C(=O)C1=N2.[H]O[H].[H]O[H]
Status: approved, chemically balanced.

Enzymes curated in Swiss-Prot (1 proteins, 1 organisms):
- Dictyostelium discoideum (Social amoeba): ChlA, Flavin-dependent halogenase chlA (Q54FI4; physiological direction left-to-right; experimental; PMID:20231486)

Literature: PMID:20231486

These participants make up RHEA:64360: (3-chloro-2,4,6-trihydroxyphenyl)hexan-1-one + FADH2 + chloride + O2 = (3,5-dichloro-2,4,6-trihydroxyphenyl)hexan-1-one + FAD + 2 H2O
Gene Ontology function: GO:0106267 3,5 dichloro-THPH synthase activity
